Organism: Homo sapiens

Complexes listed under this subunit:
1. atRetinoicAcid_byALDH1A2: [this subunit] x4 [CellChatDB, CellPhoneDB, PDB; PDB:4x2q, PDB:6b5g, PDB:6b5i, PDB:6alj, PDB:6b5h]

Subunit: ALDH1A2